HELZ: innate immunity interactions
Curated in InnateDB. Organism: Homo sapiens.

BMI1 physically associates with HELZ (physical association). coimmunoprecipitation, epithelial cell, prostate gland, PMID 24457600